Pathway: lipopolysaccharide biosynthesis
Organism: Delftia acidovorans (strain DSM 14801 / SPH-1)

Class: Bacterial outer membrane biogenesis

Member: 2-dehydro-3-deoxyphosphooctonate aldolase, gene kdsA (Daci_5106), UniProt A9BN40, EC 2.5.1.55
  D-arabinose 5-phosphate + phosphoenolpyruvate + H2O = 3-deoxy-alpha-D-manno-2-octulosonate-8-phosphate + phosphate [RHEA:14053]
  Location: Cytoplasm
  Evidence for the pathway: by sequence model
Member: 3-deoxy-manno-octulosonate cytidylyltransferase, gene kdsB (Daci_3568), UniProt A9BWI2, EC 2.7.7.38
  3-deoxy-alpha-D-manno-oct-2-ulosonate + CTP = CMP-3-deoxy-beta-D-manno-octulosonate + diphosphate [RHEA:23448]
  Location: Cytoplasm
  Evidence for the pathway: by sequence model
